Reaction class: C1y-C2x:O2x-*:C1y+C1y-C1y+C2x; C1y-C2x:O2x-*:C1y+C2y-C2x+C2y
KEGG reaction class RC03340 (atom-type changes at the reaction centre, the different atoms and the matched atoms)

Substrate-product pairs
  3-[(1E,4R)-4-Hydroxycyclohex-2-en-1-ylidene]-2-oxopropanoate / (3E)-3-[(1R,5R,6S)-5-Hydroxy-7-oxabicyclo[4.1.0]heptan-2-ylidene]-2-oxopropanoate

Reactions
  3-[(1E,4R)-4-Hydroxycyclohex-2-en-1-ylidene]-2-oxopropanoate <=> (3E)-3-[(1R,5R,6S)-5-Hydroxy-7-oxabicyclo[4.1.0]heptan-2-ylidene]-2-oxopropanoate (R11066)

Pathways
  Biosynthesis of various antibiotics (rn00998)
  Metabolic pathways (rn01100)
  Biosynthesis of secondary metabolites (rn01110)
